Protein: NTRK1 (neurotrophic receptor tyrosine kinase 1)
Species: Homo sapiens
Database: PhosphoSitePlus regulatory sites
Protein type: EC 2.7.10.1; KINASE; Kinase, protein; Membrane protein, integral; Oncoprotein; Protein kinase, TK; Protein kinase, tyrosine (receptor)
UniProt: P04629-2

Modified sites with a known effect (10):
- Y490 phosphorylation: HIIENPQyFSDACVH | function: activity, induced; intracellular localization; enzymatic activity, induced; phosphorylation | process: cell differentiation, induced | note: neurite outgrowth and differentiation | PMID 27655914; 29229648; 9099755
- Y496 phosphorylation: HIIENPQyFSDACVH | function: molecular association, regulation; receptor internalization, altered; enzymatic activity, induced | process: cell differentiation, altered; apoptosis, induced; cell growth, altered | protein binding: FRS2 (induced); SHC1 (induced); SHC1 iso2 (induced) | note: regulate NGF induced neurite outgrowth  and ERK activity | PMID 10617652; 10629055; 12237775; 15601748; 15955426; 8155326
- Y670 phosphorylation: FGMSRDIySTDYYRV | domain PK_Tyr_Ser-Thr | function: enzymatic activity, induced | PMID 9099755
- Y674 phosphorylation: RDIYSTDyYRVGGRT | domain PK_Tyr_Ser-Thr | function: activity, induced; intracellular localization; enzymatic activity, induced; phosphorylation | process: cell differentiation, induced | note: neurite outgrowth and differentiation | PMID 27655914; 29229648; 9099755
- Y675 phosphorylation: DIYSTDYyRVGGRTM | domain PK_Tyr_Ser-Thr | function: activity, induced; intracellular localization; enzymatic activity, induced; phosphorylation | process: cell differentiation, induced | note: neurite outgrowth and differentiation | PMID 27655914; 29229648; 9099755
- Y680 phosphorylation: RDIYSTDyYRVGGRT | domain PK_Tyr_Ser-Thr | function: receptor internalization, altered; enzymatic activity, induced | PMID 15601748
- Y681 phosphorylation: DIYSTDYyRVGGRTM | domain PK_Tyr_Ser-Thr | function: receptor internalization, altered; enzymatic activity, induced | PMID 15601748
- Y701 phosphorylation: MPPESILyRKFTTES | domain PK_Tyr_Ser-Thr | function: protein stabilization; molecular association, regulation; receptor internalization, altered; protein processing; enzymatic activity, inhibited; phosphorylation | process: cell differentiation, altered; cell growth, altered | protein binding: LAMP1 (induced); CLTC (induced) | note: Y701D mutation inhibits receptor autophosphorylation in vivo, but not in vitro | PMID 18173729
- Y757 phosphorylation: RACPPEVyAIMRGCW | domain PK_Tyr_Ser-Thr | function: activity, induced | note: mutation of site abolished phosphorylation and NGF-induced sensitization of VR1 | PMID 16319926
- Y791 phosphorylation: LAQAPPVyLDVLG__ | function: molecular association, regulation; enzymatic activity, induced | process: apoptosis, induced; signaling pathway regulation; cell growth, altered | protein binding: PLCG1 (induced) | note: regulates NGF-TrkA? and PLC-mediated pathways; regulate NGF induced neurite outgrowth  and ERK activity | PMID 10617652; 35471943; 8155326; 8384556
